slc22a6l (ZFIN:ZDB-GENE-040426-2249)
GO-CAM causal activity model. Organism: Danio rerio.

Annotated activities:
- slc22a6l has transmembrane transporter activity; input organic anion [direct assay: PMID 31255699]
Other statements:
- slc22a6l (located in plasma membrane) [direct assay: PMID 31255699]